Citric Acid Cycle in Homo sapiens
Subsystem of Bordbar2011_HumanErythrocyte_MetabolicNetwork (BioModels MODEL1106080000), a genome-scale metabolic model of Homo sapiens. It holds 3 reactions and 3 genes.

1. fumarase, EC 4.2.1.2
   Fumarate + H2O ⇌ L-Malate  (cytoplasm)
   Genes: Fh.1

2. malate dehydrogenase, EC 1.1.1.299, 1.1.1.37
   L-Malate + NAD+ ⇌ H+ + NADH + Oxaloacetate  (cytoplasm)
   Genes: Mdh1.1

3. isocitrate dehydrogenase (NADP)
   Isocitrate + NADP+ → 2-Oxoglutarate + CO2 + NADPH  (cytoplasm)
   Genes: Idh1.1